Reaction: spermidine + Enzyme-ATP complex = Enzyme-ATP-Spermidine complex
Not balanced or not checked.
Compounds:
- spermidine (MNXM124; chebi:57834), C7H22N3, charge 3, SMILES [NH3+]CCCC[NH2+]CCC[NH3+]
- Enzyme-ATP complex (MNXM163367; sabiorkM:29811)
- Enzyme-ATP-Spermidine complex (MNXM163803; sabiorkM:29808)

The same reaction in each source database:
- SABIO-RK: Spermidine + Enzyme-ATP complex = Enzyme-ATP-Spermidine complex

Names: trypanothione synthase
EC numbers: 6.3.1.9 (trypanothione synthase)
Source identifiers: SABIO-RK 14057
MetaNetX MNXR132585
